MNXR202621: reaction in the MetaNetX namespace

Reaction: a beta-D-glucosyl-(1<->1')-N-acylsphing-4-enine [side 1] = a beta-D-glucosyl-(1<->1')-N-acylsphing-4-enine [side 2]
Mass and charge balanced. Transport between compartments.

The same reaction in each source database:
- Rhea 77259: a beta-D-glucosyl-(1<->1')-N-acylsphing-4-enine(in) = a beta-D-glucosyl-(1<->1')-N-acylsphing-4-enine(out)
